Reaction: S-Adenosyl-L-methionine + 2-Hexaprenyl-6-methoxy-1,4-benzoquinone <-> S-Adenosyl-L-homocysteine + 2-Hexaprenyl-3-methyl-6-methoxy-1,4-benzoquinone (SABIO-RK)
Pathways: Ubiquinone and other terpenoid-quinone biosynthesis
KEGG Reaction: R04983